Reduced-flavodoxins (cpd28083) in ModelSEED biochemistry

formula R, charge 0

Synonyms: a dihydroflavidoxin; a reduced flavodoxin

MetaCyc Reduced-flavodoxins

Formed in:
- CoA + Pyruvate + Oxidized-flavodoxins <=> CO2 + Acetyl-CoA + H+ + Reduced-flavodoxins (rxn20639, EC 1.2.7.1, 1.2.99.-)
- H2O + 1-Hydroxy-2-methyl-2-butenyl 4-diphosphate + Oxidized-flavodoxins <=> H+ + 2-C-methyl-D-erythritol2-4-cyclodiphosphate + Reduced-flavodoxins (rxn43581, EC 1.17.7.3)
- H2O + Oxidized-flavodoxins + 7-Oxoheptanoyl-ACPs <=> H+ + Pimelyl-[acyl-carrier protein] + Reduced-flavodoxins (rxn45111)
Consumed in:
- NADP + H+ + Reduced-flavodoxins <=> NADPH + Oxidized-flavodoxins (rxn19704, EC 1.18.1.2, 1.19.1.1)
- H2O + ATP + 7 H+ + N2 + 6 Reduced-flavodoxins <=> ADP + Phosphate + 2 NH3 + 6 Oxidized-flavodoxins (rxn20288, EC 1.19.6.1)
- 2 H+ + Reduced-flavodoxins + Ribonucleoside-Triphosphates <=> H2O + Deoxy-Ribonucleoside-Triphosphates + Oxidized-flavodoxins (rxn20783)
- CTP + 2 H+ + Reduced-flavodoxins <=> H2O + dCTP + Oxidized-flavodoxins (rxn26471)
- UTP + 2 H+ + Reduced-flavodoxins <=> H2O + dUTP + Oxidized-flavodoxins (rxn26472)
- ATP + 2 H+ + Reduced-flavodoxins <=> H2O + dATP + Oxidized-flavodoxins (rxn26473)
- GTP + 2 H+ + Reduced-flavodoxins <=> H2O + dGTP + Oxidized-flavodoxins (rxn26474)
- S-Adenosyl-L-methionine + Formate-acetyltransferase-glycine + Reduced-flavodoxins <=> L-Methionine + H+ + 5'-Deoxyadenosine + Flavodoxins-Semiquinones + Formate-acetyltrans-glycine-radical (rxn27281, EC 1.97.1.4)
- S-Adenosyl-L-methionine + Reduced-flavodoxins + PYRUVFORMLY-INACTIVE-CPLX <=> L-Methionine + 5'-Deoxyadenosine + Oxidized-flavodoxins + PYRUVFORMLY-CPLX (rxn27492, EC 1.97.1.4)
- S-Adenosyl-L-methionine + Reduced-flavodoxins + KETOBUTFORMLY-INACT-MONOMER <=> 5'-Deoxyadenosine + Oxidized-flavodoxins + KETOBUTFORMLY-MONOMER (rxn29005, EC 1.97.1.4)
- 4 O2 + 2 L-Arginine + 4 H+ + 3 Reduced-flavodoxins <=> 4 H2O + 2 Citrulline + 2 NO + 3 Oxidized-flavodoxins (rxn40643, EC 1.14.14.47)
- O2 + 2 H+ + Long-Chain-Acyl-ACPs + Reduced-flavodoxins <=> H2O + Oxidized-flavodoxins + 7-Hydroxyacyl-acyl-carrier-proteins (rxn41035)
- 2 S-Adenosyl-L-methionine + Heme + 5 H+ + 2 Reduced-flavodoxins <=> S-Adenosyl-homocysteine + L-Methionine + 5'-Deoxyadenosine + Fe+2 + 2 Oxidized-flavodoxins + (4Z,10Z,14E)-8,12-bis(2-carboxyethyl)-3,7,13,18-tetramethyl-1,2,17-trivinyl-23,24-dihydrobilin (rxn41383, EC 2.1.1.342)
- 2 S-Adenosyl-L-methionine + 2-Demethylmenaquinone 8 + Reduced-flavodoxins <=> S-Adenosyl-homocysteine + L-Methionine + 5'-Deoxyadenosine + Oxidized-flavodoxins + 2-demethyl-8-methylmenaquinone-8 (rxn41820, EC 2.1.1.gk)
- 2 H2O + 2 ATP + Inactive-lactyl-Coa-dehydratases + Reduced-flavodoxins <=> 2 ADP + 2 Phosphate + 3 H+ + Flavodoxins-Semiquinones + Lact-Coa (rxn42080, EC 5.6.1.k)
- 2 S-Adenosyl-L-methionine + 3 H+ + 2 Reduced-flavodoxins + cytosyl-beta-D-glucuronate <=> CO2 + 2 L-Methionine + 2 5'-Deoxyadenosine + 2 Oxidized-flavodoxins + cytosyl-alpha-L-arabinopyranose (rxn42837)
- 2 O2 + 2 L-hydroxyarginine + Reduced-flavodoxins <=> 2 H2O + 2 Citrulline + 2 NO + Oxidized-flavodoxins (rxn42900)
- O2 + 2 H+ + Reduced-flavodoxins + 7-Hydroxyacyl-acyl-carrier-proteins <=> H2O + Oxidized-flavodoxins + 7-8-Dihydroxyacyl-acyl-carrier-proteins (rxn43357)
- O2 + 2 H+ + 1,8-Cineol + Reduced-flavodoxins <=> H2O + 2-endo-hydroxy-1,8-cineole + Oxidized-flavodoxins (rxn43438, EC 1.14.14.133)
- 2 S-Adenosyl-L-methionine + Demethylmenaquinones + Reduced-flavodoxins <=> S-Adenosyl-homocysteine + L-Methionine + 5'-Deoxyadenosine + Oxidized-flavodoxins + 8-Methyldemethylmenaquinones (rxn45192)
- 16 H2O + 16 ATP + N2 + 4 Reduced-flavodoxins <=> 16 ADP + 16 Phosphate + 2 NH3 + 6 H+ + H2 + 4 Oxidized-flavodoxins (rxn46323, EC 1.19.6.1)
- 2 O2 + 2 L-Arginine + 4 H+ + 2 Reduced-flavodoxins <=> 2 H2O + 2 L-hydroxyarginine + 2 Oxidized-flavodoxins (rxn46336)
- 2 S-Adenosyl-L-methionine + Menaquinone 8 + Reduced-flavodoxins <=> S-Adenosyl-homocysteine + L-Methionine + 5'-Deoxyadenosine + Oxidized-flavodoxins + 8-methylmenaquinone-8 (rxn46481)
- S-Adenosyl-L-methionine + Reduced-flavodoxins + Ribonuc-tri-P-reductases-inactive <=> L-Methionine + H+ + 5'-Deoxyadenosine + Flavodoxins-Semiquinones + Ribonuc-tri-P-reductases-active (rxn46613)
- 3 O2 + Long-Chain-Acyl-ACPs + 2 Reduced-flavodoxins <=> 3 H2O + H+ + Pimelyl-[acyl-carrier protein] + 2 Oxidized-flavodoxins + n-Alkanals (rxn47394, EC 1.14.14.46)
- 2 S-Adenosyl-L-methionine + Menaquinone6 + Reduced-flavodoxins <=> S-Adenosyl-homocysteine + L-Methionine + 5'-Deoxyadenosine + Oxidized-flavodoxins + 8-methylmenaquinone-6 (rxn47748)
- O2 + Reduced-flavodoxins + 7-8-Dihydroxyacyl-acyl-carrier-proteins <=> 2 H2O + Oxidized-flavodoxins + n-Alkanals + 7-Oxoheptanoyl-ACPs (rxn47825)
- 2 S-Adenosyl-L-methionine + Menaquinones + Reduced-flavodoxins <=> S-Adenosyl-homocysteine + L-Methionine + 5'-Deoxyadenosine + Oxidized-flavodoxins + 8-Methylmenaquinones (rxn48281)
- 8 H2O + 8 ATP + Ethyne + 2 Reduced-flavodoxins <=> 8 ADP + 8 Phosphate + 4 H+ + Ethylene + H2 + 2 Oxidized-flavodoxins (rxn57495)
- 2 NAD + ETR-Quinols + 2 Reduced-flavodoxins <=> 2 NADH + 2 H+ + ETR-Quinones + 2 Flavodoxins-Semiquinones (rxn57613)
- 2 S-Adenosyl-L-methionine + Menaquinones + Reduced-flavodoxins <=> S-Adenosyl-homocysteine + L-Methionine + 5'-Deoxyadenosine + Oxidized-flavodoxins + a 7-methylmenaquinone (rxn58515)
- 2 S-Adenosyl-L-methionine + Reduced-flavodoxins + a 7-methylmenaquinone <=> S-Adenosyl-homocysteine + L-Methionine + 5'-Deoxyadenosine + Oxidized-flavodoxins + a 7,8-dimethylmenaquinone (rxn59740)
- 2 S-Adenosyl-L-methionine + Reduced-flavodoxins + 8-Methylmenaquinones <=> S-Adenosyl-homocysteine + L-Methionine + 5'-Deoxyadenosine + Oxidized-flavodoxins + a 7,8-dimethylmenaquinone (rxn60657)